Ligand: lunsekimig
Type: antibody

Targets:
- IL-13 (antibody, binding; pKd 11.3; human)
- thymic stromal lymphopoietin (antibody, binding; pKd 11.8; human)